# response regulator aspartate phosphatase I
KEGG ortholog K06367
Symbol: rapI
EC: 3.1.-.-

Functional classification:
KEGG Orthology (KO) > Not Included in Pathway or Brite > Unclassified: metabolism > Enzymes with EC numbers

Genes in model organisms:
Bacillus subtilis subsp. subtilis 168: rapI
